MET2 (SGD:S000005221)
GO-CAM causal activity model. Organism: Saccharomyces cerevisiae S288C.

Annotated activities:
- MET2 has homoserine O-acetyltransferase activity [direct assay: PMID 3301801]
- MET2 acts in sulfur amino acid metabolic process [mutant phenotype: PMID 1101032]
- MET2 acts in L-homoserine metabolic process [mutant phenotype: PMID 3301801]
- MET2 acts in L-methionine biosynthetic process [mutant phenotype: PMID 6035500]
Other statements:
- MET2 (located in cytoplasm) [high throughput direct assay: PMID 11914276]